Fas: innate immunity interactions
Curated in InnateDB. Organism: Mus musculus.

- Ceacam1 interacts with Fas (physical association; Ceacam1 dna). anti bait coimmunoprecipitation, liver, PMID 16054098
- Fas interacts with Irf8 (physical association; Fas dna). chromatin immunoprecipitation assays, dendritic cell, sarcoma cell, PMID 17878376
- Stat1 interacts with Fas (physical association; Fas dna). chromatin immunoprecipitation assays, dendritic cell, sarcoma cell, PMID 17878376